E3 ubiquitin ligase: E4F1 (E4F transcription factor 1)
Species: Homo sapiens
Database: UbiBrowser, known E3 ligase substrates
Description: E3 family: HECT

Substrates (1):
- TP53 (tumor protein p53): E4F1 stimulates oligo-ubiquitylation in the hinge region of p53 on lysine residues distinct from those targeted by Hdm2 and previously described to be acetylated by the acetyltransferase PCAF; PMID 17110336
